Pathway: urea degradation
Organism: Geobacillus kaustophilus (strain HTA426)

Class: Nitrogen metabolism

Sub-pathway: CO(2) and NH(3) from urea (urease route)
Step 1 of 1: Urease subunit gamma, gene ureA (GK1932), UniProt Q5KYL9, EC 3.5.1.5
  urea + 2 H2O + H(+) = hydrogencarbonate + 2 NH4(+) [RHEA:20557]
  Location: Cytoplasm
  Evidence for the pathway: by sequence model
Step 1 of 1: Urease subunit beta, gene ureB (GK1931), UniProt Q5KYM0, EC 3.5.1.5
  urea + 2 H2O + H(+) = hydrogencarbonate + 2 NH4(+) [RHEA:20557]
  Location: Cytoplasm
  Evidence for the pathway: by sequence model
Step 1 of 1: Urease subunit alpha, gene ureC (GK1930), UniProt Q5KYM1, EC 3.5.1.5
  urea + 2 H2O + H(+) = hydrogencarbonate + 2 NH4(+) [RHEA:20557]
  Cofactors: Ni cation
  Location: Cytoplasm
  Evidence for the pathway: by sequence model
